Relations of Homo sapiens 3-phosphonato-D-glyceroyl phosphate(4-) in HumanCyc, through Pathway Commons
The pairs below are inferred automatically from reactions and complexes. Any citations are for those, not for the pair itself.

3-phosphonato-D-glyceroyl phosphate(4-) is used to produce alpha-D-glucose 1,6-bisphosphate(4-).
3-phosphonato-D-glyceroyl phosphate(4-) reacts with alpha-D-glucose 1-phosphate(2-).